epyrifenacil
Homo sapiens, Comparative Toxicogenomics Database, MeSH C000722807

Interactions in context:
- Rifampin inhibits the reaction [SLCO1B1 protein results in increased uptake of epyrifenacil metabolite] (PMID 34619012)
- SLCO1B1 protein results in increased uptake of epyrifenacil metabolite (PMID 34619012)
- Rifampin inhibits the reaction [SLCO1B3 protein results in increased uptake of epyrifenacil metabolite] (PMID 34619012)
- rifamycin SV inhibits the reaction [SLCO1B3 protein results in increased uptake of epyrifenacil metabolite] (PMID 34619012)
- SLCO1B3 protein results in increased uptake of epyrifenacil metabolite (PMID 34619012)
